SynGO synapse annotation of Prickle1
GO-CAM causal activity model. Organism: Mus musculus.
Rationale: Prickle1 (PK1) and Prickle2 (PK2) are involved in synapse formation and maintenance. Figure 1, S2: "To address whether PK1 and PK2 are also engaged in regulating the number of glutamatergic synapses in adulthood, we injected sgRNA viruses into the same brain regions of the Cre-dependent Cas9 mice at the age of 8 to 9 weeks. At 12 weeks, we found PK1 deletion led to an average of 41.5% reduction, and PK2 deletion resulted in an average of 57.5% reduction. Thus, PK1 and PK2 are critical not only for the assembly of glutamatergic synapses but also for their maintenance in adulthood. To examine whether PK1 and PK2 are functionally overlapping, we performed double knockout by injection of both the PK1 sgRNA virus and the PK2 sgRNA virus to the dorsal HPC and mPFC of the Cre-dependent Cas9 knock-in mice. Double knockout caused an average reduction of 72.5 and 75% during development and adulthood, respectively." These findings were confirmed using conditional knockouts in Figure 2.. Experimental description: All experiments were performed on mice. M&M: "Dissociated hippocampal neurons were prepared from embryonic day 18 (E18) mouse hippocampi" antibodies: anti-PK1 (Proteintech, 22589-1-AP) anti-PK2 (Millipore Sigma, MABN1529) Schematic of the designs of the PK1 and PK2 cKO mice using the CRISPR-Cas9 system is shown in Figure 2.
Gene products: Prickle1

Annotated activities:
1. activity of Prickle1 [PMID 34613779]
   part of: maintenance of postsynaptic density structure (occurs in glutamatergic synapse (part of hippocampal formation)) [PMID 34613779]